Pathway figure: Proposed mechanism by which TBI alters the brain-gut axis, and in turn, how peripheral pathological signals impact the brain
Paper: Making Sense of Gut Feelings in the Traumatic Brain Injury Pathogenesis. Luiz Fernando Freire Royes, et al. Neurosci Biobehav Rev. ;102:345-361. PMC6590912, F3
Automatic matches of the figure's words to Homo sapiens gene names (unchecked): MYLK, MYLK2, MYLK3, TNFRSF1A, TNF, ADM, YME1L1

Caption: Proposed mechanism by which TBI alters the brain-gut axis, and in turn, how peripheral pathological signals impact the brain. Right after TBI, dysfunctional hypothalamic-pituitary-adrenal axis disrupts metabolic balance and increases stress hormones such adrenocorticotrophic and cortisol. It is postulated that the ACTH-induced Epinephrine (E) and norepinephrine (NE) by adrenal gland together with efferent vagal output promote splanchnic hypoperfusion, thereby increasing Cytokines and chemokines. The secreted TNF-α by spleen macrophages after TBI binds TNF receptors (TNFRs) on intestinal epithelial cells and activates several pathways, including the NF-κB pathway that upregulates genes encoding pro-inflammatory cytokines and myosin light chain kinase (MLCK). These signals enhance tight junction permeability in the intestine involving damage-associated molecular patterns (DAMPs), Pathogen-associated molecular patterns (PAMPs), and cytokines. The Cytokines produced increases intestinal permeability and then penetrate the leaky BBB to contribute to secondary brain damage characterized by fatigue, and learning and memory dysfunctions.
